Aminolevulinic Acid
organism not stated, Comparative Toxicogenomics Database, MeSH D000622

Interactions in context:
- FXN mutant form results in decreased susceptibility to Aminolevulinic Acid (PMID 16239244)

Effects on cell and tissue processes:
- Aminolevulinic Acid analog results in increased apoptotic process (PMID 11461090)
- alpha-Tocopherol inhibits the reaction [Aminolevulinic Acid results in increased membrane lipid catabolic process] (PMID 8373166)
- Aminolevulinic Acid results in increased membrane lipid catabolic process (PMID 8373166)
